iMM904: Transport, Extracellular
Organism: Saccharomyces cerevisiae S288C
154 reactions and 100 genes.

1. 2 methylbutyl transport  extracellular
   2 methylbutyl acetate [cytosol] -> 2 methylbutyl acetate [extracellular space]

2. 2 Methylbutanal transport  extracellular
   2 methylbutyraldehyde [cytosol] <-> 2 methylbutyraldehyde [extracellular space]

3. 2 methyl 1 butanol transport  extracellular
   2 methyl 1 butanol [cytosol] <-> 2 methyl 1 butanol [extracellular space]

4. 2 methylpropanal transport  extracellular
   2 methylpropanal [cytosol] <-> 2 methylpropanal [extracellular space]

5. Acetaldehyde reversible transport
   Acetaldehyde [extracellular space] <-> Acetaldehyde [cytosol]

6. Acetic ester transport  extracellular
   Acetic ester [cytosol] -> Acetic ester [extracellular space]

7. 2 phenylethanol reversible transport
   2 phenylethanol [extracellular space] <-> 2 phenylethanol [cytosol]

8. L alanine reversible transport via proton symport
   L-Alanine [extracellular space] + H+ [extracellular space] <-> L-Alanine [cytosol] + H+ [cytosol]
   Genes: GAP1 or DIP5 or AGP1 or TAT2 or PUT4

9. Acetate reversible transport via proton symport
   Acetate [extracellular space] + H+ [extracellular space] <-> Acetate [cytosol] + H+ [cytosol]
   Genes: BPH1

10. Acetate transporter
   Acetate [extracellular space] <-> Acetate [cytosol]
   Genes: ADY2

11. 2 Isopropylmalate transport  diffusion
   3-Carboxy-3-hydroxy-4-methylpentanoate [cytosol] <-> 3-Carboxy-3-hydroxy-4-methylpentanoate [extracellular space]

12. Adenine transport in via proton symport
   Adenine [extracellular space] + H+ [extracellular space] -> Adenine [cytosol] + H+ [cytosol]
   Genes: FCY2 or FCY21 or FCY22 or TPN1

13. Allantoin irreversible uniport
   Allantoin [extracellular space] -> Allantoin [cytosol]
   Genes: DAL4

14. Allantoate irreversible uniport
   Allantoate [extracellular space] -> Allantoate [cytosol]
   Genes: DAL5

15. Adenosine transport in via proton symport
   Adenosine [extracellular space] + H+ [extracellular space] -> Adenosine [cytosol] + H+ [cytosol]
   Genes: FUN26

16. S adenosyl L methionine transport in via proton symport
   S-Adenosyl-L-methionine [extracellular space] + H+ [extracellular space] -> S-Adenosyl-L-methionine [cytosol] + H+ [cytosol]
   Genes: SAM3

17. D arabinose reversible transport
   D Arabinose [extracellular space] <-> D Arabinose [cytosol]

18. L arabinoase extracellular transport
   L-Arabinose [extracellular space] <-> L-Arabinose [cytosol]

19. R R  butanediol transport
   R R 2 3 Butanediol [cytosol] <-> R R 2 3 Butanediol [extracellular space]

20. Biotin uptake
   Biotin [extracellular space] + H+ [extracellular space] -> Biotin [cytosol] + H+ [cytosol]
   Genes: VHT1

21. L arganine reversible transport via proton symport
   L-Arginine [extracellular space] + H+ [extracellular space] <-> L-Arginine [cytosol] + H+ [cytosol]
   Genes: GAP1 or CAN1 or ALP1

22. 3 methylbutanal transport  extracellular
   3 Methylbutanal [cytosol] <-> 3 Methylbutanal [extracellular space]

23. L asparagine reversible transport via proton symport
   L-Asparagine [extracellular space] + H+ [extracellular space] <-> L-Asparagine [cytosol] + H+ [cytosol]
   Genes: GAP1 or AGP1 or GNP1 or DIP5

24. L aspartate reversible transport via proton symport
   L-Aspartate [extracellular space] + H+ [extracellular space] <-> L-Aspartate [cytosol] + H+ [cytosol]
   Genes: AGP3 or GAP1 or DIP5

25. 3mop reversible trasport
   (S)-3-Methyl-2-oxopentanoate [extracellular space] <-> (S)-3-Methyl-2-oxopentanoate [cytosol]

26. ATPase  cytosolic, EC 3.6.1.5, 3.6.3.34, 3.6.3.20, 3.6.3.53, 3.6.3.8, 3.6.3.32, 3.6.4.12, 3.6.3.48, 3.6.3.40, 3.6.3.9, 3.6.3.23, 3.6.3.22, 3.6.3.54, 3.6.3.1, 3.6.1.8, 3.6.3.29, 3.6.3.17, 3.6.3.50, 3.6.3.39, 3.6.3.19, 3.6.3.4, 3.6.3.35, 3.6.3.16, 3.6.4.4, 3.6.3.37, 3.6.4.8, 3.6.3.31, 3.6.3.6, 3.6.4.5, 3.6.3.52, 3.6.3.2, 3.6.3.14, 3.6.3.51, 3.6.3.25, 3.6.3.38, 3.6.3.33, 3.6.3.43, 3.6.4.10, 3.6.4.13, 3.6.3.3, 3.6.3.10, 3.6.3.24, 3.6.3.44, 3.6.3.15, 3.6.3.5, 3.6.1.3, 3.6.1.15, 3.6.4.2, 3.6.4.3, 3.6.3.42, 3.6.3.11, 3.6.3.28, 3.6.3.30, 3.6.4.1, 3.6.4.11, 3.6.3.47, 3.6.4.6, 3.6.3.36, 3.6.3.21, 3.6.3.12, 3.6.3.18, 3.6.3.26, 3.6.3.27, 3.6.3.7, 3.6.4.9, 3.6.4.7, 3.6.3.46, 3.6.3.41, 3.6.3.49
   ATP [cytosol] + H2O [cytosol] -> ADP [cytosol] + H+ [extracellular space] + Phosphate [cytosol]
   Genes: (PMP1 and PMP2 and PMA1) or (PMP1 and PMP2 and PMA2)

27. Choline transport via proton symport
   Choline [extracellular space] + H+ [extracellular space] -> Choline [cytosol] + H+ [cytosol]
   Genes: HNM1

28. CO2 transporter via diffusion
   CO2 [extracellular space] <-> CO2 [cytosol]

29. Citrate reversible transport via symport
   Citrate [extracellular space] + H+ [extracellular space] <-> Citrate [cytosol] + H+ [cytosol]

30. L carnitine reversible transport
   L-Carnitine [extracellular space] <-> L-Carnitine [cytosol]
   Genes: AGP2

31. 4 Aminobenzoate mitochondrial transport via diffusion
   4-Aminobenzoate [cytosol] <-> 4-Aminobenzoate [extracellular space]

32. Deoxycytidine transport in via proton symport
   Deoxycytidine [extracellular space] + H+ [extracellular space] -> Deoxycytidine [cytosol] + H+ [cytosol]

33. Cytosine transport in via proton symport
   Cytosine [extracellular space] + H+ [extracellular space] -> Cytosine [cytosol] + H+ [cytosol]
   Genes: FCY2 or FCY21 or FCY22 or TPN1

34. Deoxyguanosine transport in via proton symport
   Deoxyguanosine [extracellular space] + H+ [extracellular space] -> Deoxyguanosine [cytosol] + H+ [cytosol]

35. L cysteine reversible transport via proton symport
   L-Cysteine [extracellular space] + H+ [extracellular space] <-> L-Cysteine [cytosol] + H+ [cytosol]
   Genes: GAP1 or GNP1 or BAP2 or BAP3 or TAT1 or TAT2

36. Cytidine transport in via proton symport
   Cytidine [extracellular space] + H+ [extracellular space] -> Cytidine [cytosol] + H+ [cytosol]
   Genes: FUN26

37. Deoxyinosine transport in via proton symport
   Deoxyinosine [extracellular space] + H+ [extracellular space] -> Deoxyinosine [cytosol] + H+ [cytosol]

38. Deoxyadenosine transport in via proton symport
   Deoxyadenosine [extracellular space] + H+ [extracellular space] -> Deoxyadenosine [cytosol] + H+ [cytosol]

39. 7 8 Diaminononanoate reversible transport via proton symport
   7,8-Diaminononanoate [extracellular space] + H+ [extracellular space] <-> 7,8-Diaminononanoate [cytosol] + H+ [cytosol]

40. DTTP reversible uniport
   DTTP [extracellular space] <-> DTTP [cytosol]

41. Deoxyuridine transport in via proton symport
   Deoxyuridine [extracellular space] + H+ [extracellular space] -> Deoxyuridine [cytosol] + H+ [cytosol]

42. Episterol reversible transport
   Episterol [extracellular space] <-> Episterol [cytosol]
   Genes: AUS1 or PDR11

43. D lactate transport via proton symport
   H+ [extracellular space] + D-Lactate [extracellular space] <-> H+ [cytosol] + D-Lactate [cytosol]
   Genes: JEN1

44. Ergosterol reversible transport
   Ergosterol [extracellular space] <-> Ergosterol [cytosol]
   Genes: PDR11 or AUS1

45. 5 Aminolevulinate transport in via proton symport
   5-Amino-4-oxopentanoate [extracellular space] + H+ [extracellular space] -> 5-Amino-4-oxopentanoate [cytosol] + H+ [cytosol]
   Genes: UGA4

46. Ethanolamine transport via diffusion  extracellular
   Ethanolamine [extracellular space] <-> Ethanolamine [cytosol]

47. Ethanol reversible transport
   Ethanol [extracellular space] <-> Ethanol [cytosol]

48. 8 Amino 7 oxononanoate reversible transport via proton symport
   8-Amino-7-oxononanoate [extracellular space] + H+ [extracellular space] <-> 8-Amino-7-oxononanoate [cytosol] + H+ [cytosol]
   Genes: BIO5

49. L arabinitol transport via passive diffusion
   L Arabinitol [extracellular space] <-> L Arabinitol [cytosol]

50. 4 aminobutyrate reversible transport in via proton symport
   4-Aminobutanoate [extracellular space] + H+ [extracellular space] <-> 4-Aminobutanoate [cytosol] + H+ [cytosol]
   Genes: PUT4 or UGA4

51. Glycero 3 phospho 1 inositol transport  extracellular to cytosol
   Sn-Glycero-3-phospho-1-inositol [extracellular space] <-> Sn-Glycero-3-phospho-1-inositol [cytosol]
   Genes: GIT1

52. L glutamate transport via proton symport  reversible
   L-Glutamate [extracellular space] + H+ [extracellular space] <-> L-Glutamate [cytosol] + H+ [cytosol]
   Genes: AGP3 or STL1 or GAP1 or AGP1 or DIP5

53. Glyoxylate transport
   Glyoxylate [cytosol] <-> Glyoxylate [extracellular space]

54. D galactose transport in via proton symport
   D-Galactose [extracellular space] + H+ [extracellular space] -> D-Galactose [cytosol] + H+ [cytosol]
   Genes: GAL2 or HXT10 or HXT11 or HXT14 or HXT9 or STL1

55. D glucosamine 6 phosphate reversible uniport
   D-Glucosamine 6-phosphate [extracellular space] <-> D-Glucosamine 6-phosphate [cytosol]

56. Glycoaldehydye reversible transport
   Glycolaldehyde [extracellular space] <-> Glycolaldehyde [cytosol]

57. Glycine reversible transport via proton symport
   Glycine [extracellular space] + H+ [extracellular space] <-> Glycine [cytosol] + H+ [cytosol]
   Genes: GAP1 or TAT2 or DIP5 or PUT4

58. Guanosine transport in via proton symport
   Guanosine [extracellular space] + H+ [extracellular space] -> Guanosine [cytosol] + H+ [cytosol]

59. Oxidized glutathione irreversible uniport
   Oxidized glutathione [extracellular space] -> Oxidized glutathione [cytosol]

60. Glutathione transport
   Reduced glutathione [extracellular space] -> Reduced glutathione [cytosol]
   Genes: OPT1

61. Glucose transport  uniport
   D-Glucose [extracellular space] -> D-Glucose [cytosol]
   Genes: HXT4 or GAL2 or HXT11 or STL1 or HXT1 or HXT13 or HXT15 or HXT16 or HXT10 or HXT17 or HXT2 or HXT3 or HXT5 or HXT6 or HXT7 or HXT8 or HXT9

62. L glutamine reversible transport via proton symport
   L-Glutamine [extracellular space] + H+ [extracellular space] <-> L-Glutamine [cytosol] + H+ [cytosol]
   Genes: GAP1 or AGP1 or GNP1 or DIP5

63. Guanine reversible transport via proton symport
   Guanine [extracellular space] + H+ [extracellular space] <-> Guanine [cytosol] + H+ [cytosol]
   Genes: FCY2 or FCY21 or FCY22 or TPN1

64. H2O transport via diffusion
   H2O [extracellular space] <-> H2O [cytosol]
   Genes: AQY1 or AQY2

65. Iron  II  transport
   Fe2+ [extracellular space] -> Fe2+ [cytosol]
   Genes: FET4

66. Hexadecanoate  n C160  transport in via uniport
   Hexadecanoate (n-C16:0) [extracellular space] -> Hexadecanoate (n-C16:0) [cytosol]

67. Hexadecenoate  n C161  transport in via uniport
   Hexadecenoate (n-C16:1) [extracellular space] -> Hexadecenoate (n-C16:1) [cytosol]

68. Fecosterol reversible transport
   Fecosterol [extracellular space] <-> Fecosterol [cytosol]
   Genes: AUS1 or PDR11

69. Tryptophol transport  extracellular
   Indole 3 ethanol [cytosol] <-> Indole 3 ethanol [extracellular space]

70. L histidine reversible transport via proton symport
   H+ [extracellular space] + L-Histidine [extracellular space] <-> H+ [cytosol] + L-Histidine [cytosol]
   Genes: HIP1 or GAP1 or AGP1 or TAT1

71. Inositol transport in via proton symport
   H+ [extracellular space] + Myo-Inositol [extracellular space] -> H+ [cytosol] + Myo-Inositol [cytosol]
   Genes: ITR1 or ITR2

72. Inosine transport in via proton symport
   H+ [extracellular space] + Inosine [extracellular space] -> H+ [cytosol] + Inosine [cytosol]

73. Hypoxanthine reversible transport via proton symport
   H+ [extracellular space] + Hypoxanthine [extracellular space] <-> H+ [cytosol] + Hypoxanthine [cytosol]

74. Isoamyl acetate transport  extracellular
   Isoamyl acetate [cytosol] -> Isoamyl acetate [extracellular space]

75. Isoamyl alcohol transport  extracellular
   Isoamyl alcohol [cytosol] <-> Isoamyl alcohol [extracellular space]

76. Isobutyl acetate transport  extracellular
   Isobutyl acetate [cytosol] -> Isobutyl acetate [extracellular space]

77. Isobutyl alcohol transport  extracellular
   Isobutyl alcohol [cytosol] <-> Isobutyl alcohol [extracellular space]

78. Potassium reversible transport  via proton symport
   H+ [extracellular space] + Potassium [extracellular space] <-> H+ [cytosol] + Potassium [cytosol]

79. Lanosterol reversible transport
   Lanosterol [extracellular space] <-> Lanosterol [cytosol]
   Genes: AUS1 or PDR11

80. Indoleacetaldehyde transport  extracellular
   Indole 3 acetaldehyde [cytosol] <-> Indole 3 acetaldehyde [extracellular space]

81. L isoleucine reversible transport via proton symport
   H+ [extracellular space] + L-Isoleucine [extracellular space] <-> H+ [cytosol] + L-Isoleucine [cytosol]
   Genes: TAT1 or GAP1 or AGP1 or BAP2 or BAP3

82. L leucine reversible transport via proton symport
   H+ [extracellular space] + L-Leucine [extracellular space] <-> H+ [cytosol] + L-Leucine [cytosol]
   Genes: TAT1 or GAP1 or AGP1 or BAP2 or BAP3 or GNP1

83. Formate transport via diffusion
   Formate [extracellular space] <-> Formate [cytosol]

84. L lysine reversible transport via proton symport
   H+ [extracellular space] + L-Lysine [extracellular space] <-> H+ [cytosol] + L-Lysine [cytosol]
   Genes: LYP1 or GAP1

85. Maltose transport in via proton symport
   H+ [extracellular space] + Maltose [extracellular space] -> H+ [cytosol] + Maltose [cytosol]
   Genes: MAL11 or MAL31 or MPH2 or MPH3

86. L malate reversible transport via proton symport
   H+ [extracellular space] + L-Malate [extracellular space] <-> H+ [cytosol] + L-Malate [cytosol]

87. Alpha ketoglutaratemalate transporter
   2-Oxoglutarate [cytosol] + L-Malate [extracellular space] <-> 2-Oxoglutarate [extracellular space] + L-Malate [cytosol]

88. 2 oxoglutarate reversible transport via symport
   2-Oxoglutarate [extracellular space] + H+ [extracellular space] <-> 2-Oxoglutarate [cytosol] + H+ [cytosol]

89. L lactate reversible transport via proton symport
   H+ [extracellular space] + L-Lactate [extracellular space] <-> H+ [cytosol] + L-Lactate [cytosol]
   Genes: JEN1

90. D mannose transport in via proton symport
   H+ [extracellular space] + D-Mannose [extracellular space] -> H+ [cytosol] + D-Mannose [cytosol]
   Genes: HXT1 or HXT10 or HXT11 or HXT13 or HXT15 or HXT16 or HXT17 or HXT2 or HXT3 or HXT4 or HXT5 or HXT6 or HXT7 or HXT8 or HXT9

91. S methylmethionine permease
   H+ [extracellular space] + S-Methyl-L-methionine [extracellular space] -> H+ [cytosol] + S-Methyl-L-methionine [cytosol]
   Genes: MMP1

92. D fructose transport in via proton symport
   D-Fructose [extracellular space] + H+ [extracellular space] -> D-Fructose [cytosol] + H+ [cytosol]
   Genes: HXT1 or HXT10 or HXT11 or HXT13 or HXT15 or HXT16 or HXT17 or HXT2 or HXT3 or HXT4 or HXT5 or HXT6 or HXT7 or HXT8 or HXT9

93. Melibiose transport in via symport
   H+ [extracellular space] + Melibiose [extracellular space] -> H+ [cytosol] + Melibiose [cytosol]

94. L methionine reversible transport via proton symport
   H+ [extracellular space] + L-Methionine [extracellular space] <-> H+ [cytosol] + L-Methionine [cytosol]
   Genes: GAP1 or AGP1 or GNP1 or BAP2 or BAP3 or MUP1 or MUP3

95. Nicotinic acid transport
   Nicotinate [extracellular space] <-> Nicotinate [cytosol]
   Genes: TNA1

96. NADP transporter
   Nicotinamide adenine dinucleotide phosphate [cytosol] <-> Nicotinamide adenine dinucleotide phosphate [extracellular space]

97. Sodium proton antiporter  HNA is 11
   H+ [extracellular space] + Sodium [cytosol] <-> H+ [cytosol] + Sodium [extracellular space]
   Genes: NHA1

98. Fumarate reversible transport via symport
   Fumarate [extracellular space] + H+ [extracellular space] <-> Fumarate [cytosol] + H+ [cytosol]

99. N N bisformyl dityrosine transport  extracellular
   N N bisformyl dityrosine [cytosol] -> N N bisformyl dityrosine [extracellular space]
   Genes: DTR1

100. Ammonia reversible transport
   Ammonium [extracellular space] <-> Ammonium [cytosol]
   Genes: MEP1 or MEP2 or MEP3

101. Ammonia transport  efflux  cytosol to extracellular
   Ammonium [cytosol] -> Ammonium [extracellular space]
   Genes: ATO3

102. Nmntp
   H+ [extracellular space] + NMN [extracellular space] -> H+ [cytosol] + NMN [cytosol]

103. Glycero 3 phosphocholine transport  extracellular to cytosol
   Sn-Glycero-3-phosphocholine [extracellular space] <-> Sn-Glycero-3-phosphocholine [cytosol]
   Genes: GIT1

104. Peptide transport in via proton symport
   H+ [extracellular space] + Peptide [extracellular space] -> H+ [cytosol] + Peptide [cytosol]
   Genes: PTR2

105. O2 transport  diffusion
   O2 [extracellular space] <-> O2 [cytosol]

106. Oxaloacetate transport, EC 5.3.2.2
   Oxaloacetate [cytosol] <-> Oxaloacetate [extracellular space]

107. Octadecanoate  n C180  transport in via uniport
   Octadecanoate (n-C18:0) [extracellular space] -> Octadecanoate (n-C18:0) [cytosol]

108. Octadecenoate  n C181  transport in via uniport
   Octadecenoate (n-C18:1) [extracellular space] -> Octadecenoate (n-C18:1) [cytosol]

109. Octadecynoate  n C182  transport in via uniport
   Octadecadienoate n C182 [extracellular space] -> Octadecadienoate n C182 [cytosol]

110. Phenethyl acetate transport  extracellular
   Phenethyl acetate [cytosol] -> Phenethyl acetate [extracellular space]

111. Orntithine reversible transport in via proton symport
   H+ [extracellular space] + Ornithine [extracellular space] <-> H+ [cytosol] + Ornithine [cytosol]
   Genes: GAP1 or CAN1

112. L phenylalanine reversible transport via proton symport
   H+ [extracellular space] + L-Phenylalanine [extracellular space] <-> H+ [cytosol] + L-Phenylalanine [cytosol]
   Genes: GAP1 or AGP1 or TAT2 or BAP2 or BAP3

113. Phenylacetaldehyde transport  extracellular
   Phenylacetaldehyde [cytosol] <-> Phenylacetaldehyde [extracellular space]

114. PAP reversible uniport
   Adenosine 3',5'-bisphosphate [extracellular space] <-> Adenosine 3',5'-bisphosphate [cytosol]

115. Phosphate reversible transport via symport
   H+ [extracellular space] + Phosphate [extracellular space] <-> H+ [cytosol] + Phosphate [cytosol]
   Genes: PHO84 or PHO87 or PHO89 or PHO90 or PHO91

116. Pantothenate reversible transport via proton symport
   H+ [extracellular space] + (R)-Pantothenate [extracellular space] <-> H+ [cytosol] + (R)-Pantothenate [cytosol]
   Genes: FEN2

117. Sulfite transport  efflux  cytosol to extracellular
   Sulfite [cytosol] -> Sulfite [extracellular space]
   Genes: SSU1

118. Sulfate irreversible uniport
   Sulfate [extracellular space] -> Sulfate [cytosol]
   Genes: SUL1 or SUL2 or VSB1

119. Riboflavin transport in via proton symport
   H+ [extracellular space] + Riboflavin [extracellular space] -> H+ [cytosol] + Riboflavin [cytosol]

120. Ribose transport in via proton symporter
   H+ [extracellular space] + D-Ribose [extracellular space] -> H+ [cytosol] + D-Ribose [cytosol]

121. Spermine transport via proton antiport irreversible
   H+ [cytosol] + Spermine [extracellular space] -> H+ [extracellular space] + Spermine [cytosol]
   Genes: TPO1 or TPO3 or TPO4 or TPO2

122. L sorbose reversible transport
   L Sorbose [extracellular space] <-> L Sorbose [cytosol]

123. L proline reversible transport via proton symport
   H+ [extracellular space] + L-Proline [extracellular space] <-> H+ [cytosol] + L-Proline [cytosol]
   Genes: GAP1 or PUT4

124. Succinate transport via proton symport
   H+ [extracellular space] + Succinate [extracellular space] <-> H+ [cytosol] + Succinate [cytosol]

125. Sucrose transport in via proton symport
   H+ [extracellular space] + Sucrose [extracellular space] -> H+ [cytosol] + Sucrose [cytosol]

126. D sorbitol transport via passive diffusion
   D-Sorbitol [extracellular space] <-> D-Sorbitol [cytosol]

127. L sorbitol transport via passive diffusion
   L Sorbitol [extracellular space] <-> L Sorbitol [cytosol]

128. L serine reversible transport via proton symport
   H+ [extracellular space] + L-Serine [extracellular space] <-> H+ [cytosol] + L-Serine [cytosol]
   Genes: AGP3 or AGP1 or GNP1 or GAP1 or DIP5

129. Taurine transport
   Taurine [cytosol] <-> Taurine [extracellular space]

130. Thymidine transport in via proton symport
   H+ [extracellular space] + Thymidine [extracellular space] -> H+ [cytosol] + Thymidine [cytosol]

131. L threonine reversible transport via proton symport
   H+ [extracellular space] + L-Threonine [extracellular space] <-> H+ [cytosol] + L-Threonine [cytosol]
   Genes: GAP1 or TAT1 or AGP1 or GNP1

132. Thymine reversible transport via proton antiport
   H+ [extracellular space] + Thymine [cytosol] <-> H+ [cytosol] + Thymine [extracellular space]

133. Thiamine transport in via proton symport
   H+ [extracellular space] + Thiamin [extracellular space] -> H+ [cytosol] + Thiamin [cytosol]
   Genes: THI7 or NRT1 or THI72

134. Uridine transport in via proton symport
   H+ [extracellular space] + Uridine [extracellular space] -> H+ [cytosol] + Uridine [cytosol]
   Genes: FUI1 or FUN26

135. Trehalose transport in via proton symporter
   H+ [extracellular space] + Trehalose [extracellular space] -> H+ [cytosol] + Trehalose [cytosol]

136. L valine reversible transport via proton symport
   H+ [extracellular space] + L-Valine [extracellular space] <-> H+ [cytosol] + L-Valine [cytosol]
   Genes: GAP1 or AGP1 or BAP3 or TAT1 or BAP2

137. Xanthine reversible transport
   Xanthine [extracellular space] <-> Xanthine [cytosol]

138. Xanthosine transport in via proton symport
   H+ [extracellular space] + Xanthosine [extracellular space] -> H+ [cytosol] + Xanthosine [cytosol]

139. L tryptophan reversible transport via proton symport
   H+ [extracellular space] + L-Tryptophan [extracellular space] <-> H+ [cytosol] + L-Tryptophan [cytosol]
   Genes: TAT1 or GAP1 or TAT2 or BAP2 or BAP3

140. Xylitol transport via passive diffusion
   Xylitol [extracellular space] <-> Xylitol [cytosol]

141. Fatty acid transport
   Tetradecanoate (n-C14:0) [extracellular space] <-> Tetradecanoate (n-C14:0) [cytosol]

142. D xylose reversible transport
   D-Xylose [extracellular space] <-> D-Xylose [cytosol]

143. L tyrosine reversible transport via proton symport
   H+ [extracellular space] + L-Tyrosine [extracellular space] <-> H+ [cytosol] + L-Tyrosine [cytosol]
   Genes: TAT1 or GAP1 or AGP1 or BAP2 or TAT2 or BAP3 or AGP1

144. Zymosterol reversible transport
   Zymosterol [extracellular space] <-> Zymosterol [cytosol]
   Genes: PDR11 or AUS1

145. Uracil transport in via proton symport
   H+ [extracellular space] + Uracil [extracellular space] -> H+ [cytosol] + Uracil [cytosol]
   Genes: FUR4

146. Urea reversible transport via proton symport  2 H
   2 H+ [extracellular space] + Urea [extracellular space] <-> 2 H+ [cytosol] + Urea [cytosol]
   Genes: DUR3

147. Glycerol transport via channel
   Glycerol [cytosol] <-> Glycerol [extracellular space]
   Genes: FPS1

148. Glycerol transport via symport
   Glycerol [extracellular space] + H+ [extracellular space] -> Glycerol [cytosol] + H+ [cytosol]
   Genes: GUP1 or GUP2

149. Pyruvate exchange  diffusion
   Pyruvate [cytosol] -> Pyruvate [extracellular space]

150. Pyruvate transport in via proton symport
   H+ [extracellular space] + Pyruvate [extracellular space] -> H+ [cytosol] + Pyruvate [cytosol]
   Genes: JEN1

151. Spermidine transport in via proton antiport
   H+ [cytosol] + Spermidine [extracellular space] -> H+ [extracellular space] + Spermidine [cytosol]
   Genes: TPO4 or TPO1

152. Spermidine excretion  cytosol to extracellular
   Spermidine [cytosol] -> Spermidine [extracellular space]
   Genes: TPO5

153. Putrescine transport in via proton antiport  irreversible
   H+ [cytosol] + Putrescine [extracellular space] -> H+ [extracellular space] + Putrescine [cytosol]
   Genes: TPO4 or TPO1

154. Putrescine excretion  cytosol to extracellular
   Putrescine [cytosol] -> Putrescine [extracellular space]
   Genes: TPO5

Genes: GAP1, DIP5, AGP1, TAT2, PUT4, BPH1, ADY2, FCY2, FCY21, FCY22, TPN1, DAL4, DAL5, FUN26, SAM3, VHT1, CAN1, ALP1, GNP1, AGP3, PMP1, PMP2, PMA1, PMA2, HNM1, AGP2, BAP2, BAP3, TAT1, AUS1, PDR11, JEN1, UGA4, BIO5, GIT1, STL1, GAL2, HXT10, HXT11, HXT14, HXT9, FPS1, GUP1, GUP2, OPT1, HXT4, HXT1, HXT13, HXT15, HXT16, HXT17, HXT2, HXT3, HXT5, HXT6, HXT7, HXT8, AQY1, AQY2, FET4, HIP1, ITR1, ITR2, LYP1, MAL11, MAL31, MPH2, MPH3, MMP1, MUP1, MUP3, TNA1, NHA1, DTR1, MEP1, MEP2, MEP3, ATO3, PTR2, PHO84, PHO87, PHO89, PHO90, PHO91, FEN2, SSU1, SUL1, SUL2, VSB1, TPO4, TPO1, TPO5, TPO3, TPO2, THI7, NRT1, THI72, FUI1, FUR4, DUR3